Target: DEGS1
Organism: Homo sapiens
Identifier: O15121
Protein name: Sphingolipid delta(4)-desaturase DES1

Regulation collected from pathway and interaction resources:
- EGFR (Epidermal growth factor receptor) acts on DEGS1 [HPRD, PhosphoPoint; PMID 9188692]
- FOXP3 (Forkhead box protein P3) regulates transcription of DEGS1 [HTRIdb; PMID 20554955]
- Binding partners, no direction known: ARLN [HINT, HuRI; PMID 33961781]

Intercellular roles and location: intracellular, receptor, transmembrane